A KEGG module

Reaction steps
1) D-Fructose 6-phosphate => D-Mannose 6-phosphate. D-Mannose 6-phosphate <=> D-Fructose 6-phosphate (R00772, EC 5.3.1.8); catalysed by mannose-6-phosphate isomerase (manA, MPI, K01809), glucose/mannose-6-phosphate isomerase (pgi-pmi, K15916), mannose-1-phosphate guanylyltransferase / mannose-6-phosphate isomerase (algA, xanB, K16011), mannose-6-phosphate isomerase (pmi, K28465). Genes: human MPI; budding yeast PMI40; Arabidopsis DIN9, MEE31; E. coli manA.
2) D-Mannose 6-phosphate => D-Mannose 1-phosphate. D-Mannose 6-phosphate <=> D-Mannose 1-phosphate (R01818, EC 5.4.2.8); catalysed by phosphomannomutase (manB, K01840), phosphomannomutase / phosphoglucomutase (pmm-pgm, K15778), mannose-1-phosphate guanylyltransferase / phosphomannomutase (K16881), phosphomannomutase (PMM, K17497). Genes: human PMM1, PMM2; budding yeast SEC53; Arabidopsis PMM; E. coli cpsG.
3) D-Mannose 1-phosphate => GDP-mannose. GTP + D-Mannose 1-phosphate <=> Diphosphate + GDP-mannose (R00885, EC 2.7.7.13); catalysed by mannose-1-phosphate guanylyltransferase (GMPP, K00966), mannose-1-phosphate guanylyltransferase (manC, cpsB, K00971), mannose-1-phosphate guanylyltransferase / mannose-6-phosphate isomerase (algA, xanB, K16011), mannose-1-phosphate guanylyltransferase / phosphomannomutase (K16881). Genes: human GMPPB, GMPPA; budding yeast PSA1; Arabidopsis AT1G74910, AT2G04650, CYT1, AT3G55590, AT4G30570; E. coli cpsB.

Required orthologs, block by block
1) mannose-6-phosphate isomerase (manA, MPI, K01809) or mannose-6-phosphate isomerase (pmi, K28465) or glucose/mannose-6-phosphate isomerase (pgi-pmi, K15916) or mannose-1-phosphate guanylyltransferase / mannose-6-phosphate isomerase (algA, xanB, K16011)
2) phosphomannomutase (PMM, K17497) or phosphomannomutase (manB, K01840) or phosphomannomutase / phosphoglucomutase (pmm-pgm, K15778) or mannose-1-phosphate guanylyltransferase / phosphomannomutase (K16881)
3) mannose-1-phosphate guanylyltransferase (GMPP, K00966) or mannose-1-phosphate guanylyltransferase (manC, cpsB, K00971) or mannose-1-phosphate guanylyltransferase / mannose-6-phosphate isomerase (algA, xanB, K16011) or mannose-1-phosphate guanylyltransferase / phosphomannomutase (K16881)

Logical definition
(K01809,K28465,K15916,K16011) (K17497,K01840,K15778,K16881) (K00966,K00971,K16011,K16881)

Organisms with the complete set
  6636 genomes: Bacteria 5160, Animals 794, Fungi 196, Archaea 193, Plants 174, Other 81, Protists 38
  Including Homo sapiens (human), Mus musculus (house mouse), Drosophila melanogaster (fruit fly), Caenorhabditis elegans (nematode), Saccharomyces cerevisiae (budding yeast), Arabidopsis thaliana (thale cress), Escherichia coli K-12 MG1655

Name of this module: GDP-Man biosynthesis, Fru-6P => GDP-Man
KEGG module M01000
Class: Pathway modules > Glycan metabolism > Nucleotide sugar biosynthesis

Pathways
  Fructose and mannose metabolism (map00051)
  Amino sugar and nucleotide sugar metabolism (map00520)
  Metabolic pathways (map01100)
  Biosynthesis of nucleotide sugars (map01250)

References
  Akutsu J et al. Identification and characterization of a thermostable bifunctional enzyme with phosphomannose isomerase and sugar-1-phosphate nucleotidylyltransferase  activities from a hyperthermophilic archaeon, Pyrococcus horikoshii OT3. Extremophiles 19:1077-85 (2015) doi:10.1007/s00792-015-0779-5
  Kuettel S et al. The de novo and salvage pathways of GDP-mannose biosynthesis are both sufficient for the growth of bloodstream-form Trypanosoma brucei. Mol Microbiol 84:340-51 (2012) doi:10.1111/j.1365-2958.2012.08026.x
